Subunit: TCF12
Organism: Homo sapiens

Complexes listed under this subunit:
1. MYOD/HEB: MYOD1, TCF12 [SIGNOR]
2. RUNX1T1 x4, TCF12 x4 [PDB; PDB:4jol, PDB:2knh]
3. PTF1-bHLH complex: PTF1A, TCF12 [CORUM, Compleat; PMID 11562365]